Text mining of the figure suggests these Homo sapiens genes: CASP4, CASP9, CASP14, CASP12, MC3R, CASP1, BAX, CASP7, PARP3, CASP8, PARP16, PARP6, PARP1, PARP14, PARP12, PARP8, PARP11, CASP3, MAPK3, PARP2, CASP6, TNKS2, CASP10, CASP2, TIPARP, CASP5, PARP9, PARP10, MAPK1, BCL2L11, PARP4, PARP15, TNKS

Caption: The Bim expression levels were significantly increased in response to ABT-737 treatment in MC-3 human mucoepidermoid carcinoma cells, whereas Bim phosphorylation by ERK1/2 on serine 69 promotes its ubiquitination and subsequent proteasomal degradation in HN22 human oral squamous carcinoma cells. The inactivation of the ERK1/2 signaling pathway by ABT-737 treatment reduces the Bim expression levels via both transcriptional and posttranslational regulation in a cell type-dependent manner, inducing mitochondria-mediated apoptosis of human oral cancer cells.
Paper: Targeting ERK1/2-bim signaling cascades by BH3-mimetic ABT-737 as an alternative therapeutic strategy for oral cancer. Ji-Ae Shin, et al. Oncotarget. 2015 Nov 3;6(34):35667-35683. PMC4742133, F8
Pathway figure: Targeting ERK1/2-bim signaling cascades by BH3-mimetic ABT-737 as an alternative therapeutic strategy for oral cancer
